2,3-trans-proanthocyanidin (cpd24805) in ModelSEED biochemistry

formula C30H26O12, charge 0, mass 578.0; SMILES Oc1cc(O)c2c(c1)O[C@H](c1ccc(O)c(O)c1)[C@@H](O)[C@@H]2c1c(O)cc(O)c2c1O[C@H](c1ccc(O)c(O)c1)[C@@H](O)C2; InChIKey XFZJEEAOWLFHDH-AVFWISQGSA-N

Synonyms: procyanidin B3

MetaCyc CPD-7631

Formed in:
- 2 Cianidanol => 2 H+ + 2,3-trans-proanthocyanidin (rxn23707)
- 2 Cianidanol + Acceptor <=> 2,3-trans-proanthocyanidin + Donor-H2 (rxn43901)